GUCY1B2 (guanylate cyclase 1, soluble, beta 2)
Signalling relations curated in SPIKE. Organism: Homo sapiens.

Member of: SGC beta (family); SGC(A3-B2) (complex); SGC1(A2-B2) (complex)